Type: metabolite

Targets:
1. 5-HT3A [Htr3a] (allosteric modulator, positive; mouse; increased channel activation rate, decreased desensitisation rate, decreased deactivation rate.; PMID 16257471, 7541281, 9518697, 16520747)
2. Glycine Receptor (All subtypes) (allosteric modulator, potentiation; human; Potentiation of weakly activated GlyRs only; PMID 8700149)
3. Kir3.1 [Kcnj3] (activator, agonist; mouse; PMID 10570485, 10570486)
4. Kir3.2 (activator, agonist; PMID 10570485, 10570486, 19561601)
5. Kir3.4 [Kcnj5] (activator; mouse; PMID 10570485, 10570486)
6. TRPV6 [TRPV6] (activator, activation; pEC50 0.8; human; PMID 35705057)

Ligand: ethanol